Calvin cycle in Staphylococcus aureus (strain MW2)

Class: Carbohydrate biosynthesis

Member: Transketolase, gene tkt (MW1229), UniProt P66963, EC 2.2.1.1
  D-sedoheptulose 7-phosphate + D-glyceraldehyde 3-phosphate = aldehydo-D-ribose 5-phosphate + D-xylulose 5-phosphate [RHEA:10508]
  Cofactors: Mg(2+), Ca(2+), Mn(2+), Co(2+), thiamine diphosphate
  Evidence for the pathway: curator inference
